Organism: Rickettsia africae (strain ESF-5)

Member: Bifunctional protein FolD, gene folD (RAF_ORF0590), UniProt C3PNI9, EC 1.5.1.5, 3.5.4.9
  (6R)-5,10-methylene-5,6,7,8-tetrahydrofolate + NADP(+) = (6R)-5,10-methenyltetrahydrofolate + NADPH [RHEA:22812]
  (6R)-5,10-methenyltetrahydrofolate + H2O = (6R)-10-formyltetrahydrofolate + H(+) [RHEA:23700]
  Evidence for the pathway: by sequence model
Member: Serine hydroxymethyltransferase, gene glyA (RAF_ORF1044), UniProt C3PLL9, EC 2.1.2.1
  (6R)-5,10-methylene-5,6,7,8-tetrahydrofolate + glycine + H2O = (6S)-5,6,7,8-tetrahydrofolate + L-serine [RHEA:15481]
  Cofactors: pyridoxal 5'-phosphate
  Location: Cytoplasm
  Function: Catalyzes the reversible interconversion of serine and glycine with tetrahydrofolate (THF) serving as the one-carbon carrier. This reaction serves as the major source of one-carbon groups required for the biosynthesis of purines, thymidylate, methionine, and other important biomolecules. Also exhibits THF-independent aldolase activity toward beta-hydroxyamino acids, producing glycine and aldehydes, via a retro-aldol mechanism.
  Evidence for the pathway: by sequence model

Pathway: tetrahydrofolate interconversion (one-carbon metabolism) in Rickettsia africae (strain ESF-5).
